Caption: GenMAPP of virus-induced gene expression changes affecting integrin subunits, integrin-to-actin signaling pathways, and actin cytoskeleton. This map was generated by using the “integrin-mediated cell adhesion” KEGG pathway as a template. Genes (abbreviated names based on SwissProt accession number) are shown in boxes (see Materials and Methods for website and other information files). The map also includes two genes from the signaling category (the phosphatidylinositol-3-kinase subunits p110 [PI3K p110] and p55 [PI3K p55]) and eight genes from the GTPase category (rhoA, rac1, cdc42, rho-associated coiled-coil containing protein kinase 1 [ROCK1], LIM motif-containing protein kinase 1 [LIMK1], and p21-activated kinases 2 [PAK 2], 3 [PAK 3], and 6 [PAK 6]). Genes represented by more than one spot in the SAM-generated list are shown in a dashed box. Genes consistently upmodulated are bright orange, genes consistently downmodulated are green, genes not found in any of the data sets are uncolored, and one gene, which scored as SAM significantly upmodulated at one time (integrin β4 was upmodulated in the 98 hpi data set), is light orange. The mean fold change (calculated by SAM) is noted to the right of each box, with positive values indicating upmodulation and negative values indicating downmodulation. The two dashed parallel lines indicate the plasma membrane. Solid arrows denote proximal events, and dashed arrows denote distal processes in the pathways shown. MLC, myosin light chain.
Paper: Global Analysis of Host Cell Gene Expression Late during Cytomegalovirus Infection Reveals Extensive Dysregulation of Cell Cycle Gene Expression and Induction of Pseudomitosis Independent of US28 Function . Laura Hertel, et al. J Virol. 2004 Nov;78(21):11988-12011. PMC523267, F2
Pathway figure: GenMAPP of virus-induced gene expression changes affecting integrin subunits, integrin-to-actin signaling pathways, and actin cytoskeleton
